Organism: Arabidopsis thaliana
Source: AraCyc PMN 17

Reaction steps:
1. 2 glutathione + an oxidized glutaredoxin => glutathione disulfide + a reduced glutaredoxin (EC 1.8.4; spontaneous)
2. a protein with oxidized disulfide bonds + a reduced glutaredoxin => a protein with reduced sulfide groups + an oxidized glutaredoxin (EC 1.8.4)
   no enzyme is linked to this step in the database

Genes (4): GR, GR1, AT2G47870, AT3G21460

This is the pathway glutathione-glutaredoxin redox reactions

Identifier: GLUT-REDOX-PWY
Pathway class: Reductant Biosynthesis
References: PMID 11544348

Summary:
Supporting evidence for this pathway in Arabidopsis thaliana col: This pathway is on the list of Common Viridiplantae Pathways (CVP) generated for the COMET project, which includes pathways that are thought to be present in all or most Viridiplantae species including algae. All UPP pathways are automatically imported into databases regardless of Pathologic predictions. Summary from MetaCyc: General Background Thiols play several major roles in the cell; they help maintain the redox balance, keep a reduced environment, fight reactive oxygen and nitrogen species, and they are involved in the detoxification of many other toxins and stress-inducing factors (see glutathione-mediated detoxification I). In most organisms, the major thiol is the tripeptide glutathione (γ-Glu-Cys-Gly, known as GSH), whose intracellular concentration ranges from 0.5-10 mM (see γ-glutamyl cycle). Most of the glutathione pool is kept in its reduced form. For example, in Escherichia coli, the ratio of reduced to oxidized glutathione is 200:1 [PMID 11544348]. The functionality of GSH largely depends on its being in a reduced form. About This Pathway Oxidative damage to proteins often results in the formation of mixed disulfides within the polypetides. A primary defense against this damage is mediated by the action of GSH-dependent thiol-disulfide oxidoreductases, also called thioltransferases and best known as glutaredoxins (Grx). These proteins reduce the protein disulfide groups back to their native form [PMID 9571241] (an example for these proteins is RED-GLUTAREDOXIN from Escherichia coli). The glutaredoxins, which are oxidized during this process, are reduced back to active form with electrons that are donated by reduced GSH molecules. In this reaction, two molecules of the reduced form GSH are oxidized, condensing into the single molecule glutathione disulfide. The disulfide is reduced back into two individual GSH molecules by the action of the enzyme EC 1.8.1.7. Another redox cycle involving glutathione, which is found in eukaryotic organisms, is described in glutathione-peroxide redox reactions.
